Organism: Saccharomyces cerevisiae S288C

Components:
BUB2 (Mitotic check point protein BUB2, UniProt P26448)
BFA1 (Mitotic check point protein BFA1, UniProt P47113)

Evidence: physical interaction evidence used in manual assertion (ECO:0000353); intact:EBI-1271244
References: PMID 12048186

Complex: GTPase-activating BFA1-BUB2 complex
Complex Portal accession: CPX-964

Acts as a two-component GTPase-activating complex for TEM1 (P38987) GTPase, thus regulating a signal transduction cascade, called the mitotic exit network (MEN), which is required for mitotic exit and cytokinesis. The BUB2/BFA1 GAP binds TEM1 GTPase at spindle poles, achieving an asymmetry during mitosis when the spindle is properly positioned, with the complex accumulating on the bud-directed old spindle pole. BUB2/BFA1 keeps TEM1 inactive until the spindle is properly oriented, thus inhibiting MEN activation. Upon spindle misalignment TEM1 localizes symmetrically on both SPBs and the Spindle Position Checkpoint (SPOC) inhibits TEM1 through the BUB2/BFA1 complex, thereby restraining the MEN until the spindle repositions correctly.

Gene Ontology: GTPase activator activity (GO:0005096); Bfa1-Bub2 complex (GO:1990334); mitotic spindle orientation checkpoint (GO:0031578)